Morphine
Anura, Comparative Toxicogenomics Database, MeSH D009020

Effects on cell and tissue processes:
- Morphine results in decreased chemical synaptic transmission, in Ganglia, Sympathetic (PMID 6258392)
